Text mining of the figure suggests these Homo sapiens genes: CCND1, CDKN1A, CDKN1B, BIRC2, XIAP, RB1, CDK6, CDK4, CDKN2A, TP53, CDK2, PCNA, CYC1, MTOR, BIRC3, CASP3
Text mining of the figure suggests these Mus musculus genes: Ccnd1, Cdkn1a, Cdkn1b, Birc2, Xiap, Rb1, Cdk6, Cdk4, gs, Gs, Cdkn2a, Cdk2, Pcna, Cycl, Cyc1, Mtor, Casp3

Caption: Tanshinone-targeted genes related part of the top two KEGG pathways. 1 PI3K-Akt signaling pathway. 2 p53 signaling pathway. 3 MAPK signaling pathway. (A) Tanshinone-targeted genes related part of the Small cell lung cancer pathway. PI3K-Akt signaling pathway is involved in the process, resulting in proliferation, resistance to apoptosis signal, G1/S progression; (B) Tanshinone-targeted genes related part of the Pathways in cancer. PI3K-Akt signaling pathway is involved in the process, resulting in proliferation, evading apopsis. (C) Tanshinone-targeted genes related part of the Chronic myeloid leukemia pathway. PI3K-Akt and p53 signaling pathway are involved in the process, resulting in proliferation, uncontrolled proliferation, G1/S progression, genomic instability, increased survival. (D) Tanshinone-targeted genes related part of the Cell cycle pathway. MAPK signaling pathway is involved in the process, resulting in apoptosis, S-shape proteins, CycE. (E) Tanshinone-targeted genes related part of the Glioma pathway, resulting in cell survival and G1/S progression.
Paper: Tanshinone Ameliorates Glucocorticoid-Induced Bone Loss via Activation of AKT1 Signaling Pathway. Yanjun Wang, et al. Front Cell Dev Biol. 2022;10:878433. PMC8995529, F5
Pathway figure: Tanshinone Ameliorates Glucocorticoid-Induced Bone Loss via Activation of AKT1 Signaling Pathway
